Possible Homo sapiens genes, matched automatically to the figure's text: GNRHR, GNAS, ADCY1, REC8

Caption: Figure
Paper: Pseudoephedrine Nanoparticles Alleviate Adriamycin-Induced Reproductive Toxicity Through the GnRhR Signaling Pathway. Yang Fu, et al. Int J Nanomedicine. 2022;17:1549-1566. PMC8983667, F1
Pathway figure: Pseudoephedrine Nanoparticles Alleviate Adriamycin-Induced Reproductive Toxicity Through the GnRhR Signaling Pathway
